Pathway: AMP biosynthesis via de novo pathway
Organism: Geobacillus kaustophilus (strain HTA426)

Class: Purine metabolism

Sub-pathway: AMP from IMP
Step 1 of 2: Adenylosuccinate synthetase, gene purA (GK3475), UniProt Q5KU76, EC 6.3.4.4
  IMP + L-aspartate + GTP = N(6)-(1,2-dicarboxyethyl)-AMP + GDP + phosphate + 2 H(+) [RHEA:15753]
  Cofactors: Mg(2+)
  Location: Cytoplasm
  Evidence for the pathway: by sequence model
